RHOG: innate immunity interactions
Curated in InnateDB. Organism: Homo sapiens.

- RHOG interacts with ARHGDIA (physical association). two hybrid, PMID 11368848
- RHOG physically interacts with PIK3R1 (physical interaction). anti tag coimmunoprecipitation, kidney cell line, PMID 17570359; gst pull down, PMID 17570359